exopolyphosphatase
Rhea reaction RHEA:21528

Enzyme classification: EC 3.6.1.11, exopolyphosphatase
Equation: [phosphate](n) + H2O = [phosphate](n-1) + phosphate + H(+)
Left side:
- [phosphate](n): POLYMER:9859; formula HO(O3P)n, charge (-1)(-1)n; polymer of CHEBI:16838
- H2O [water]: CHEBI:15377; formula H2O, charge 0; SMILES O
Right side:
- [phosphate](n-1): POLYMER:14279; formula HO(O3P)n-1, charge (-1)(-1)n-1; polymer of CHEBI:16838
- phosphate [hydrogenphosphate]: CHEBI:43474; formula HO4P, charge -2; SMILES O=P([O-])([O-])O
- H(+) [hydron]: CHEBI:15378; formula H, charge 1; SMILES [H+]
Status: approved, chemically balanced.
Gene Ontology function: GO:0004309 exopolyphosphatase activity
Cross-references: EcoCyc EXOPOLYPHOSPHATASE-RXN; MetaCyc EXOPOLYPHOSPHATASE-RXN; KEGG R03042
General form of 2 reaction(s):
- triphosphate + H2O = phosphate + diphosphate (RHEA:14157)
- tetraphosphate + H2O = triphosphate + phosphate + H(+) (RHEA:86811)

Enzymes curated in Swiss-Prot (77 proteins, 69 organisms):
- Escherichia coli (strain K12): surE, 5'/3'-nucleotidase SurE (P0A840; experimental; PMID:15489502); ppx, Exopolyphosphatase (P0AFL6; experimental; PMID:16905100, PMID:8380170, PMID:9143103)
- Mycobacterium tuberculosis (strain ATCC 25618 / H37Rv): ppx2, Exopolyphosphatase 2 (P96374; by similarity); ppx1, Exopolyphosphatase 1 (P9WHV5; experimental; PMID:22880033)
- Mycobacterium tuberculosis (strain CDC 1551 / Oshkosh): ppx2, Exopolyphosphatase 2 (L7N5A6; experimental; PMID:25784702); ppx, Exopolyphosphatase 1 (P9WHV4; experimental; PMID:22132215)
- Pseudomonas aeruginosa: ppx, Exopolyphosphatase (Q9S605; experimental; PMID:10224002)
- Pseudomonas aeruginosa (strain ATCC 15692 / DSM 22644 / CIP 104116 / JCM 14847 / LMG 12228 / 1C / PRS 101 / PAO1): ppx, Exopolyphosphatase (Q9ZN70; experimental; PMID:10382967, PMID:26576296)
- Saccharomyces cerevisiae (strain ATCC 204508 / S288c) (Baker's yeast): PPX1, Polyphosphatase (P38698; physiological direction left-to-right; experimental; PMID:31175919, PMID:7860598); PPN1, Endopolyphosphatase (Q04119; physiological direction left-to-right; experimental; PMID:15170373, PMID:31175919)
- Citrobacter koseri (strain ATCC BAA-895 / CDC 4225-83 / SGSC4696): surE, 5'/3'-nucleotidase SurE (A8ANV8; by sequence model)
- Cronobacter sakazakii (strain ATCC BAA-894) (Enterobacter sakazakii): surE, 5'/3'-nucleotidase SurE (A7MJ60; by sequence model)
- Edwardsiella ictaluri (strain 93-146): surE, 5'/3'-nucleotidase SurE (C5BGI8; by sequence model)
- Enterobacter sp. (strain 638): surE, 5'/3'-nucleotidase SurE (A4WDU9; by sequence model)
- Erwinia tasmaniensis (strain DSM 17950 / CFBP 7177 / CIP 109463 / NCPPB 4357 / Et1/99): surE, 5'/3'-nucleotidase SurE (B2VG26; by sequence model)
- Escherichia coli (strain 55989 / EAEC): surE, 5'/3'-nucleotidase SurE (B7LEG2; by sequence model)
- Escherichia coli (strain ATCC 8739 / DSM 1576 / NBRC 3972 / NCIMB 8545 / WDCM 00012 / Crooks): surE, 5'/3'-nucleotidase SurE (B1IUT5; by sequence model)
- Escherichia coli (strain K12 / DH10B): surE, 5'/3'-nucleotidase SurE (B1XCS0; by sequence model)
- Escherichia coli (strain K12 / MC4100 / BW2952): surE, 5'/3'-nucleotidase SurE (C4ZZP8; by sequence model)
- Escherichia coli (strain SE11): surE, 5'/3'-nucleotidase SurE (B6I6D4; by sequence model)
- Escherichia coli (strain UTI89 / UPEC): surE, 5'/3'-nucleotidase SurE (Q1R7U7; by sequence model)
- Escherichia coli O127:H6 (strain E2348/69 / EPEC): surE, 5'/3'-nucleotidase SurE (B7UHG3; by sequence model)
- Escherichia coli O139:H28 (strain E24377A / ETEC): surE, 5'/3'-nucleotidase SurE (A7ZQI8; by sequence model)
- Escherichia coli O157:H7: surE, 5'/3'-nucleotidase SurE (P0A842; by sequence model); ppx, Exopolyphosphatase (P0AFL8; by similarity)
- Escherichia coli O157:H7 (strain EC4115 / EHEC): surE, 5'/3'-nucleotidase SurE (B5Z3A6; by sequence model)
- Escherichia coli O17:K52:H18 (strain UMN026 / ExPEC): surE, 5'/3'-nucleotidase SurE (B7N6X4; by sequence model)
- Escherichia coli O1:K1 / APEC: surE, 5'/3'-nucleotidase SurE (A1AET8; by sequence model)
- Escherichia coli O45:K1 (strain S88 / ExPEC): surE, 5'/3'-nucleotidase SurE (B7MKL8; by sequence model)
- Escherichia coli O6:H1 (strain CFT073 / ATCC 700928 / UPEC): surE, 5'/3'-nucleotidase SurE (P0A841; by sequence model); ppx, Exopolyphosphatase (P0AFL7; by similarity)
- Escherichia coli O6:K15:H31 (strain 536 / UPEC): surE, 5'/3'-nucleotidase SurE (Q0TEB4; by sequence model)
- Escherichia coli O7:K1 (strain IAI39 / ExPEC): surE, 5'/3'-nucleotidase SurE (B7NT88; by sequence model)
- Escherichia coli O8 (strain IAI1): surE, 5'/3'-nucleotidase SurE (B7LXF6; by sequence model)
- Escherichia coli O81 (strain ED1a): surE, 5'/3'-nucleotidase SurE (B7MZ45; by sequence model)
- Escherichia coli O9:H4 (strain HS): surE, 5'/3'-nucleotidase SurE (A8A3M3; by sequence model)
- Escherichia fergusonii (strain ATCC 35469 / DSM 13698 / CCUG 18766 / IAM 14443 / JCM 21226 / LMG 7866 / NBRC 102419 / NCTC 12128 / CDC 0568-73): surE, 5'/3'-nucleotidase SurE (B7LWJ1; by sequence model)
- Haemophilus influenzae (strain ATCC 51907 / DSM 11121 / KW20 / Rd): ppx, Putative exopolyphosphatase (P44828; by similarity)
- Klebsiella variicola (strain 342) (Klebsiella pneumoniae): surE, 5'/3'-nucleotidase SurE (B5XV37; by sequence model)
- Mycobacterium bovis (strain ATCC BAA-935 / AF2122/97): BQ2027_MB0507, Exopolyphosphatase 1 (P65787; by similarity)
- Mycobacterium leprae (strain TN): ML2434, Exopolyphosphatase 1 (P54882; by similarity)
- Photorhabdus laumondii subsp. laumondii (strain DSM 15139 / CIP 105565 / TT01) (Photorhabdus luminescens subsp. laumondii): surE, 5'/3'-nucleotidase SurE (Q7N8K4; by sequence model)
- Proteus mirabilis (strain HI4320): surE, 5'/3'-nucleotidase SurE (B4F224; by sequence model)
- Salmonella arizonae (strain ATCC BAA-731 / CDC346-86 / RSK2980): surE, 5'/3'-nucleotidase SurE (A9MF31; by sequence model)
- Salmonella choleraesuis (strain SC-B67): surE, 5'/3'-nucleotidase SurE (Q57KJ7; by sequence model)
- Salmonella enteritidis PT4 (strain P125109): surE, 5'/3'-nucleotidase SurE (B5QW15; by sequence model)
- Salmonella gallinarum (strain 287/91 / NCTC 13346): surE, 5'/3'-nucleotidase SurE (B5RDQ0; by sequence model)
- Salmonella newport (strain SL254): surE, 5'/3'-nucleotidase SurE (B4T454; by sequence model)
- Salmonella paratyphi A (strain AKU_12601): surE, 5'/3'-nucleotidase SurE (B5BEY1; by sequence model)
- Salmonella paratyphi A (strain ATCC 9150 / SARB42): surE, 5'/3'-nucleotidase SurE (Q5PEG4; by sequence model)
- Salmonella paratyphi B (strain ATCC BAA-1250 / SPB7): surE, 5'/3'-nucleotidase SurE (A9N2D0; by sequence model)
- Salmonella schwarzengrund (strain CVM19633): surE, 5'/3'-nucleotidase SurE (B4TTV8; by sequence model)
- Salmonella typhi: ppx, Exopolyphosphatase (P0A270; by similarity); surE, 5'/3'-nucleotidase SurE (P66882; by sequence model)
- Salmonella typhimurium (strain LT2 / SGSC1412 / ATCC 700720): ppx, Exopolyphosphatase (P0A269; by similarity); surE, 5'/3'-nucleotidase SurE (P66881; by sequence model)
- Schizosaccharomyces pombe (strain 972 / ATCC 24843) (Fission yeast): SPAC2F3.11, Putative exopolyphosphatase (O14094)
- Serratia proteamaculans (strain 568): surE, 5'/3'-nucleotidase SurE (A8G9Z5; by sequence model)
- Shigella boydii serotype 18 (strain CDC 3083-94 / BS512): surE, 5'/3'-nucleotidase SurE (B2TZI7; by sequence model)
- Shigella boydii serotype 4 (strain Sb227): surE, 5'/3'-nucleotidase SurE (Q31XA6; by sequence model)
- Shigella dysenteriae serotype 1 (strain Sd197): surE, 5'/3'-nucleotidase SurE (Q32CI6; by sequence model)
- Shigella flexneri: surE, 5'/3'-nucleotidase SurE (Q83JY2; by sequence model)
- Shigella flexneri serotype 5b (strain 8401): surE, 5'/3'-nucleotidase SurE (Q0T1H5; by sequence model)
- Shigella sonnei (strain Ss046): surE, 5'/3'-nucleotidase SurE (Q3YYB8; by sequence model)
- Sodalis glossinidius (strain morsitans): surE, 5'/3'-nucleotidase SurE (Q2NVM2; by sequence model)
- Vibrio cholerae serotype O1 (strain ATCC 39315 / El Tor Inaba N16961): ppx, Exopolyphosphatase (Q9KU08; by similarity)
- Wigglesworthia glossinidia brevipalpis: surE, 5'/3'-nucleotidase SurE (Q8D2P7; by sequence model)
- Yersinia enterocolitica serotype O:8 / biotype 1B (strain NCTC 13174 / 8081): surE, 5'/3'-nucleotidase SurE (A1JJT7; by sequence model)
- Yersinia pestis: surE, 5'/3'-nucleotidase SurE (Q8ZBP9; by sequence model)
- Yersinia pestis (strain Pestoides F): surE, 5'/3'-nucleotidase SurE (A4TQ00; by sequence model)
- Yersinia pestis bv. Antiqua (strain Angola): surE, 5'/3'-nucleotidase SurE (A9R116; by sequence model)
- Yersinia pestis bv. Antiqua (strain Antiqua): surE, 5'/3'-nucleotidase SurE (Q1C475; by sequence model)
- Yersinia pestis bv. Antiqua (strain Nepal516): surE, 5'/3'-nucleotidase SurE (Q1CLR3; by sequence model)
- Yersinia pseudotuberculosis serotype I (strain IP32953): surE, 5'/3'-nucleotidase SurE (Q66EC0; by sequence model)
- Yersinia pseudotuberculosis serotype IB (strain PB1/+): surE, 5'/3'-nucleotidase SurE (B2K580; by sequence model)
- Yersinia pseudotuberculosis serotype O:1b (strain IP 31758): surE, 5'/3'-nucleotidase SurE (A7FLX5; by sequence model)
- Yersinia pseudotuberculosis serotype O:3 (strain YPIII): surE, 5'/3'-nucleotidase SurE (B1JJF5; by sequence model)

Literature: PMID:16905100, PMID:22132215, PMID:26576296, PMID:10382967, PMID:15792812, PMID:25784702, PMID:8380170, PMID:9143103
